One subsystem of Recon3D, a genome-scale metabolic model of Homo sapiens, version 3.01: 10 reactions and 101 genes (part 2 of 2).

(continued) and ATP5PF and ATP5MF and ATP5ME and ATP5PB) or (ATP5MG and NSF and ATP5MC1 and ATP5MF and ATP5PD and ATP5PF and ATP5ME and ATP5PB) or (ATP5MG and NSF and ATP5PD and ATP5PF and ATP5MC2 and ATP5PB and ATP5MF and ATP5ME) or (NSF and ATP5MF and ATP5PB and ATP5PD and ATP5PF and ATP5ME and ATP5MC3 and ATP5MG) or (ATP5MG and ATP5MC2 and NSF and ATP5PD and ATP5MF and ATP5PB and ATP5PF and ATP5ME) or (NSF and ATP5MF and ATP5PB and ATP5PD and ATP5ME and ATP5MC3 and ATP5MG and ATP5PF) or (ATP5MC2 and NSF and ATP5PB and ATP5PD and ATP5ME and ATP5MG and ATP5MF and ATP5PF) or (ATP5MC3 and NSF and ATP5MF and ATP5PB and ATP5PD and ATP5ME and ATP5MG and ATP5PF) or (NSF and ATP5PD and ATP5PF and ATP5ME and ATP5MC3 and ATP5PB and ATP5MG and ATP5MF) or (NSF and ATP5PB and ATP5PF and ATP5PD and ATP5ME and ATP5MC3 and ATP5MG and ATP5MF) or (ATP5MG and NSF and ATP5PD and ATP5MF and ATP5PB and ATP5PF and ATP5MC1 and ATP5ME) or (NSF and ATP5MF and ATP5PB and ATP5PD and ATP5MC1 and ATP5ME and ATP5MG and ATP5PF) or (NSF and ATP5MF and ATP5PB and ATP5PD and ATP5ME and ATP5MG and ATP5PF and ATP5MC3) or (ATP5MG and NSF and ATP5PD and ATP5PF and ATP5MC2 and ATP5MF and ATP5ME and ATP5PB) or (ATP5MG and NSF and ATP5MC1 and ATP5MF and ATP5PB and ATP5PD and ATP5PF and ATP5ME) or (ATP5MG and ATP5MC2 and NSF and ATP5PD and ATP5PF and ATP5MF and ATP5ME and ATP5PB) or (NSF and ATP5PB and ATP5PD and ATP5PF and ATP5ME and ATP5MG and ATP5MC2 and ATP5MF) or (ATP5MG and NSF and ATP5PD and ATP5MF and ATP5PF and ATP5MC2 and ATP5PB and ATP5ME) or (ATP5MC3 and NSF and ATP5PD and ATP5ME and ATP5PB and ATP5MG and ATP5MF and ATP5PF) or (ATP5MG and ATP5MC2 and NSF and ATP5PD and ATP5MF and ATP5PF and ATP5PB and ATP5ME) or (NSF and ATP5PB and ATP5PD and ATP5ME and ATP5MG and ATP5MF and ATP5MC3 and ATP5PF) or (ATP5MC2 and NSF and ATP5PB and ATP5PD and ATP5PF and ATP5ME and ATP5MG and ATP5MF) or (ATP5MG and NSF and ATP5PD and ATP5MF and ATP5PF and ATP5MC3 and ATP5ME and ATP5PB) or (NSF and ATP5PB and ATP5PD and ATP5ME and ATP5MG and ATP5PF and ATP5MC3 and ATP5MF) or (ATP5MG and NSF and ATP5PD and ATP5MF and ATP5PB and ATP5PF and ATP5ME and ATP5MC3) or (ATP5MG and NSF and ATP5PD and ATP5MF and ATP5PB and ATP5PF and ATP5ME and ATP5MC3) or (ATP5MC3 and NSF and ATP5PB and ATP5PD and ATP5ME and ATP5MG and ATP5PF and ATP5MF) or (ATP5MC3 and ATP5MG and NSF and ATP5PD and ATP5MF and ATP5PB and ATP5PF and ATP5ME) or (NSF and ATP5PB and ATP5PD and ATP5MC1 and ATP5ME and ATP5MG and ATP5MF and ATP5PF) or (ATP5MG and NSF and ATP5PD and ATP5MF and ATP5MC3 and ATP5PF and ATP5ME and ATP5PB) or (NSF and ATP5PD and ATP5PF and ATP5ME and ATP5MC3 and ATP5PB and ATP5MG and ATP5MF) or (ATP5MG and NSF and ATP5PD and ATP5MF and ATP5PB and ATP5MC3 and ATP5PF and ATP5ME) or (ATP5MG and NSF and ATP5PD and ATP5PF and ATP5MF and ATP5ME and ATP5MC3 and ATP5PB) or (NSF and ATP5PB and ATP5PD and ATP5ME and ATP5MC3 and ATP5MG and ATP5MF and ATP5PF) or (ATP5MG and ATP5MC2 and NSF and ATP5PD and ATP5PB and ATP5PF and ATP5MF and ATP5ME) or (NSF and ATP5PF and ATP5PB and ATP5PD and ATP5MC1 and ATP5ME and ATP5MG and ATP5MF) or (ATP5MC3 and NSF and ATP5PD and ATP5PF and ATP5ME and ATP5PB and ATP5MG and ATP5MF) or (ATP5MG and ATP5MC2 and NSF and ATP5PD and ATP5MF and ATP5PF and ATP5ME and ATP5PB) or (ATP5MG and NSF and ATP5PD and ATP5PB and ATP5MF and ATP5MC3 and ATP5PF and ATP5ME) or (ATP5MG and NSF and ATP5PD and ATP5MF and ATP5PB and ATP5PF and ATP5MC3 and ATP5ME) or (NSF and ATP5PB and ATP5PD and ATP5PF and ATP5ME and ATP5MG and ATP5MC2 and ATP5MF) or (ATP5MG and NSF and ATP5PD and ATP5PB and ATP5MF and ATP5MC2 and ATP5PF and ATP5ME) or (ATP5MC3 and ATP5MG and NSF and ATP5PD and ATP5MF and ATP5PF and ATP5ME and ATP5PB) or (NSF and ATP5MF and ATP5PD and ATP5ME and ATP5PB and ATP5MG and ATP5MC2 and ATP5PF) or (NSF and ATP5PB and ATP5PD and ATP5PF and ATP5MC1 and ATP5ME and ATP5MG and ATP5MF) or (ATP5MC2 and NSF and ATP5MF and ATP5PB and ATP5PD and ATP5ME and ATP5MG and ATP5PF) or (ATP5MC3 and ATP5MG and NSF and ATP5PD and ATP5PB and ATP5PF and ATP5MF and ATP5ME) or (ATP5MC3 and ATP5MG and NSF and ATP5PD and ATP5MF and ATP5PF and ATP5ME and ATP5PB) or (ATP5MG and NSF and ATP5PD and ATP5PB and ATP5MF and ATP5MC1 and ATP5PF and ATP5ME) or (ATP5MG and NSF and ATP5PD and ATP5MF and ATP5MC2 and ATP5PB and ATP5PF and ATP5ME) or (ATP5MG and NSF and ATP5MC1 and ATP5PD and ATP5PB and ATP5MF and ATP5PF and ATP5ME) or (ATP5MC3 and ATP5MG and NSF and ATP5PD and ATP5MF and ATP5PB and ATP5PF and ATP5ME) or (ATP5MG and NSF and ATP5MC1 and ATP5PD and ATP5MF and ATP5PB and ATP5PF and ATP5ME) or (ATP5MG and NSF and ATP5PD and ATP5MF and ATP5PB and ATP5PF and ATP5MC1 and ATP5ME) or (ATP5MG and NSF and ATP5PD and ATP5MF and ATP5PF and ATP5ME and ATP5MC3 and ATP5PB) or (ATP5MC2 and NSF and ATP5PB and ATP5PD and ATP5PF and ATP5ME and ATP5MG and ATP5MF) or (ATP5MG and NSF and ATP5MC1 and ATP5PD and ATP5PB and ATP5MF and ATP5PF and ATP5ME) or (NSF and ATP5MF and ATP5PB and ATP5PD and ATP5ME and ATP5MC3 and ATP5MG and ATP5PF) or (NSF and ATP5PB and ATP5PD and ATP5ME and ATP5MC3 and ATP5MG and ATP5PF and ATP5MF) or (ATP5MG and NSF and ATP5MC1 and ATP5PB and ATP5PD and ATP5PF and ATP5MF and ATP5ME) or (ATP5MC3 and ATP5MG and NSF and ATP5PD and ATP5PB and ATP5PF and ATP5MF and ATP5ME) or (ATP5MG and NSF and ATP5PD and ATP5MF and ATP5PF and ATP5MC1 and ATP5ME and ATP5PB) or (ATP5MG and NSF and ATP5MC1 and ATP5PB and ATP5MF and ATP5PD and ATP5PF and ATP5ME) or (ATP5MC3 and NSF and ATP5MF and ATP5PD and ATP5PF and ATP5ME and ATP5PB and ATP5MG) or (ATP5MG and NSF and ATP5PD and ATP5PB and ATP5PF and ATP5MF and ATP5MC3 and ATP5ME) or (ATP5MG and NSF and ATP5PD and ATP5MF and ATP5PF and ATP5MC1 and ATP5ME and ATP5PB) or (ATP5MG and NSF and ATP5PD and ATP5PB and ATP5MF and ATP5PF and ATP5ME and ATP5MC3) or (ATP5MG and NSF and ATP5PD and ATP5MF and ATP5MC2 and ATP5PF and ATP5ME and ATP5PB) or (NSF and ATP5PB and ATP5PD and ATP5ME and ATP5MG and ATP5MC2 and ATP5MF and ATP5PF) or (NSF and ATP5MF and ATP5PB and ATP5PD and ATP5PF and ATP5ME and ATP5MG and ATP5MC3) or (ATP5MG and NSF and ATP5PD and ATP5PB and ATP5MF and ATP5MC2 and ATP5PF and ATP5ME) or (ATP5MC2 and NSF and ATP5MF and ATP5PB and ATP5PD and ATP5PF and ATP5ME and ATP5MG) or (NSF and ATP5MF and ATP5PB and ATP5PD and ATP5MC1 and ATP5ME and ATP5MG and ATP5PF) or (NSF and ATP5MF and ATP5PF and ATP5PD and ATP5ME and ATP5PB and ATP5MG and ATP5MC2) or (ATP5MG and NSF and ATP5MC1 and ATP5PD and ATP5MF and ATP5PF and ATP5ME and ATP5PB) or (ATP5MG and NSF and ATP5MC1 and ATP5PD and ATP5PF and ATP5MF and ATP5ME and ATP5PB) or (ATP5MG and NSF and ATP5PD and ATP5PF and ATP5MF and ATP5MC1 and ATP5ME and ATP5PB) or (ATP5MG and NSF and ATP5PD and ATP5MF and ATP5MC1 and ATP5PF and ATP5ME and ATP5PB) or (ATP5MG and NSF and ATP5MC1 and ATP5PD and ATP5PF and ATP5MF and ATP5ME and ATP5PB) or (ATP5MC2 and NSF and ATP5PD and ATP5ME and ATP5PB and ATP5MG and ATP5PF and ATP5MF) or (ATP5MG and NSF and ATP5PD and ATP5MF and ATP5PB and ATP5MC1 and ATP5PF and ATP5ME) or (NSF and ATP5PD and ATP5ME and ATP5MC3 and ATP5PB and ATP5MG and ATP5MF and ATP5PF) or (ATP5MG and NSF and ATP5PD and ATP5MF and ATP5PB and ATP5PF and ATP5MC3 and ATP5ME) or (ATP5MG and ATP5MC2 and NSF and ATP5PD and ATP5PB and ATP5MF and ATP5PF and ATP5ME) or (ATP5MG and NSF and ATP5PD and ATP5PB and ATP5MF and ATP5PF and ATP5MC3 and ATP5ME) or (ATP5MG and NSF and ATP5PD and ATP5PF and ATP5MF and ATP5MC3 and ATP5ME and ATP5PB) or (ATP5MG and ATP5MC2 and NSF and ATP5PD and ATP5MF and ATP5PB and ATP5PF and ATP5ME) or (ATP5MC3 and NSF and ATP5MF and ATP5PB and ATP5PD and ATP5PF and ATP5ME and ATP5MG) or (ATP5MG and NSF and ATP5PD and ATP5PB and ATP5PF and ATP5MF and ATP5ME and ATP5MC3) or (ATP5MC3 and NSF and ATP5PB and ATP5PD and ATP5ME and ATP5MG and ATP5MF and ATP5PF) or (ATP5MC3 and ATP5MG and NSF and ATP5PD and ATP5MF and ATP5PB and ATP5PF and ATP5ME) or (ATP5MC2 and NSF and ATP5PD and ATP5ME and ATP5PB and ATP5MG and ATP5MF and ATP5PF) or (NSF and ATP5PB and ATP5PD and ATP5MC1 and ATP5ME and ATP5MG and ATP5PF and ATP5MF) or (NSF and ATP5MF and ATP5PD and ATP5ME and ATP5MC3 and ATP5PB and ATP5MG and ATP5PF) or (ATP5MG and NSF and ATP5PD and ATP5MC2 and ATP5MF and ATP5PF and ATP5ME and ATP5PB) or (NSF and ATP5PF and ATP5PB and ATP5PD and ATP5ME and ATP5MG and ATP5MC3 and ATP5MF) or (ATP5MG and NSF and ATP5PD and ATP5PB and ATP5PF and ATP5MC2 and ATP5MF and ATP5ME) or (ATP5MC3 and ATP5MG and NSF and ATP5PD and ATP5MF and ATP5PF and ATP5ME and ATP5PB) or (ATP5MG and NSF and ATP5MC1 and ATP5MF and ATP5PB and ATP5PD and ATP5PF and ATP5ME) or (ATP5MC3 and ATP5MG and NSF and ATP5PD and ATP5MF and ATP5PF and ATP5ME and ATP5PB) or (ATP5MC3 and NSF and ATP5MF and ATP5PD and ATP5ME and ATP5PB and ATP5MG and ATP5PF) or (ATP5MG and ATP5MC2 and NSF and ATP5PD and ATP5PB and ATP5MF and ATP5PF and ATP5ME) or (NSF and ATP5MF and ATP5PD and ATP5ME and ATP5MC3 and ATP5PB and ATP5MG and ATP5PF) or (NSF and ATP5MF and ATP5PD and ATP5MC1 and ATP5ME and ATP5PB and ATP5MG and ATP5PF) or (NSF and ATP5MF and ATP5PD and ATP5MC1 and ATP5ME and ATP5PB and ATP5MG and ATP5PF) or (NSF and ATP5PB and ATP5PD and ATP5ME and ATP5MG and ATP5MF and ATP5MC3 and ATP5PF) or (ATP5MG and NSF and ATP5PD and ATP5MF and ATP5PF and ATP5PB and ATP5ME and ATP5MC3) or (ATP5MG and NSF and ATP5PD and ATP5MF and ATP5PB and ATP5PF and ATP5ME and ATP5MC3) or (ATP5MG and NSF and ATP5PD and ATP5PB and ATP5MF and ATP5PF and ATP5ME and ATP5MC3) or (NSF and ATP5PB and ATP5PD and ATP5MC1 and ATP5ME and ATP5MG and ATP5MF and ATP5PF) or (ATP5MG and NSF and ATP5MC1 and ATP5PD and ATP5PB and ATP5PF and ATP5MF and ATP5ME) or (ATP5MC2 and NSF and ATP5MF and ATP5PD and ATP5ME and ATP5PB and ATP5MG and ATP5PF) or (NSF and ATP5PB and ATP5PD and ATP5ME and ATP5MC3 and ATP5MG and ATP5MF and ATP5PF) or (ATP5MG and NSF and ATP5PD and ATP5PF and ATP5MF and ATP5PB and ATP5MC1 and ATP5ME) or (NSF and ATP5PB and ATP5PD and ATP5PF and ATP5ME and ATP5MC3 and ATP5MG and ATP5MF) or (NSF and ATP5PD and ATP5ME and ATP5PB and ATP5MG and ATP5MC2 and ATP5MF and ATP5PF) or (NSF and ATP5MF and ATP5PB and ATP5PD and ATP5ME and ATP5MG and ATP5PF and ATP5MC3) or (ATP5MG and ATP5MC2 and NSF and ATP5PD and ATP5MF and ATP5PF and ATP5ME and ATP5PB) or (ATP5MG and NSF and ATP5PD and ATP5PF and ATP5MF and ATP5MC2 and ATP5ME and ATP5PB) or (NSF and ATP5PB and ATP5PD and ATP5MC1 and ATP5ME and ATP5MG and ATP5MF and ATP5PF) or (NSF and ATP5MF and ATP5PB and ATP5PD and ATP5PF and ATP5ME and ATP5MG and ATP5MC2) or (ATP5MG and NSF and ATP5PD and ATP5MF and ATP5PB and ATP5MC3 and ATP5PF and ATP5ME) or (ATP5MC3 and NSF and ATP5PD and ATP5PF and ATP5ME and ATP5PB and ATP5MG and ATP5MF) or (NSF and ATP5MF and ATP5PB and ATP5PD and ATP5PF and ATP5ME and ATP5MC3 and ATP5MG) or (NSF and ATP5MF and ATP5PD and ATP5ME and ATP5PB and ATP5MG and ATP5MC2 and ATP5PF) or (ATP5MG and NSF and ATP5MC1 and ATP5MF and ATP5PD and ATP5PF and ATP5ME and ATP5PB) or (ATP5MG and ATP5MC2 and NSF and ATP5PD and ATP5MF and ATP5PB and ATP5PF and ATP5ME) or (ATP5MG and NSF and ATP5PD and ATP5PB and ATP5MF and ATP5MC3 and ATP5PF and ATP5ME) or (ATP5MG and ATP5MC2 and NSF and ATP5PD and ATP5PB and ATP5PF and ATP5MF and ATP5ME) or (ATP5MC3 and NSF and ATP5PB and ATP5PD and ATP5ME and ATP5MG and ATP5MF and ATP5PF) or (ATP5MG and NSF and ATP5MC1 and ATP5PD and ATP5PB and ATP5MF and ATP5PF and ATP5ME) or (ATP5MG and NSF and ATP5MC1 and ATP5PD and ATP5MF and ATP5PB and ATP5PF and ATP5ME) or (ATP5MG and NSF and ATP5MC1 and ATP5PB and ATP5MF and ATP5PD and ATP5PF and ATP5ME) or (ATP5MG and NSF and ATP5PD and ATP5PB and ATP5MC2 and ATP5PF and ATP5MF and ATP5ME) or (NSF and ATP5PB and ATP5PF and ATP5PD and ATP5ME and ATP5MG and ATP5MC2 and ATP5MF) or (ATP5MC3 and ATP5MG and NSF and ATP5PD and ATP5MF and ATP5PF and ATP5ME and ATP5PB) or (ATP5MC3 and ATP5MG and NSF and ATP5PD and ATP5PB and ATP5MF and ATP5PF and ATP5ME) or (ATP5MG and NSF and ATP5PD and ATP5PF and ATP5PB and ATP5MF and ATP5ME and ATP5MC3) or (ATP5MC2 and NSF and ATP5PF and ATP5PB and ATP5PD and ATP5ME and ATP5MG and ATP5MF) or (NSF and ATP5MF and ATP5PD and ATP5MC1 and ATP5ME and ATP5PB and ATP5MG and ATP5PF) or (ATP5MG and NSF and ATP5MC1 and ATP5MF and ATP5PF and ATP5PB and ATP5PD and ATP5ME) or (NSF and ATP5PF and ATP5PB and ATP5PD and ATP5ME and ATP5MG and ATP5MC2 and ATP5MF) or (ATP5MG and NSF and ATP5MC1 and ATP5PD and ATP5MF and ATP5PF and ATP5ME and ATP5PB) or (ATP5MG and NSF and ATP5PD and ATP5PF and ATP5PB and ATP5MF and ATP5MC1 and ATP5ME) or (ATP5MG and NSF and ATP5MC1 and ATP5PD and ATP5MF and ATP5PB and ATP5PF and ATP5ME) or (ATP5MC3 and ATP5MG and NSF and ATP5PD and ATP5MF and ATP5PF and ATP5ME and ATP5PB) or (ATP5MC3 and ATP5MG and NSF and ATP5PD and ATP5PB and ATP5MF and ATP5PF and ATP5ME)or (ATP5MG and NSF and ATP5PD and ATP5PF and ATP5MF and ATP5MC3 and ATP5ME and ATP5PB) or (NSF and ATP5PB and ATP5PD and ATP5ME and ATP5MC3 and ATP5MG and ATP5MF and ATP5PF) or (ATP5MG and NSF and ATP5PD and ATP5MF and ATP5MC2 and ATP5PF and ATP5ME and ATP5PB) or (ATP5MG and NSF and ATP5MC1 and ATP5PD and ATP5MF and ATP5PB and ATP5PF and ATP5ME) or (ATP5MG and NSF and ATP5MC1 and ATP5PB and ATP5PD and ATP5MF and ATP5PF and ATP5ME) or (ATP5MG and NSF and ATP5PD and ATP5MF and ATP5PF and ATP5ME and ATP5MC3 and ATP5PB) or (ATP5MC3 and ATP5MG and NSF and ATP5PD and ATP5MF and ATP5PF and ATP5ME and ATP5PB) or (ATP5MC2 and NSF and ATP5MF and ATP5PB and ATP5PD and ATP5ME and ATP5MG and ATP5PF) or (NSF and ATP5PD and ATP5ME and ATP5PB and ATP5MG and ATP5MC2 and ATP5PF and ATP5MF) or (ATP5MG and NSF and ATP5PD and ATP5MF and ATP5PF and ATP5MC1 and ATP5ME and ATP5PB) or (ATP5MG and NSF and ATP5MC1 and ATP5PD and ATP5MF and ATP5PF and ATP5ME and ATP5PB) or (ATP5MG and NSF and ATP5PD and ATP5MF and ATP5PF and ATP5ME and ATP5MC3 and ATP5PB) or (ATP5MG and NSF and ATP5PD and ATP5MC2 and ATP5PB and ATP5MF and ATP5PF and ATP5ME) or (ATP5MC3 and NSF and ATP5PB and ATP5PF and ATP5PD and ATP5ME and ATP5MG and ATP5MF) or (ATP5MG and NSF and ATP5MC1 and ATP5PD and ATP5MF and ATP5PF and ATP5ME and ATP5PB) or (ATP5MC3 and NSF and ATP5PB and ATP5PD and ATP5PF and ATP5ME and ATP5MG and ATP5MF) or (ATP5MC2 and NSF and ATP5PD and ATP5ME and ATP5PB and ATP5MG and ATP5PF and ATP5MF) or (ATP5MG and NSF and ATP5PD and ATP5MF and ATP5PB and ATP5PF and ATP5ME and ATP5MC3) or (ATP5MG and NSF and ATP5PD and ATP5MF and ATP5MC2 and ATP5PF and ATP5ME and ATP5PB) or (ATP5MG and ATP5MC2 and NSF and ATP5PD and ATP5MF and ATP5PF and ATP5ME and ATP5PB) or (ATP5MG and NSF and ATP5PD and ATP5MF and ATP5PB and ATP5PF and ATP5MC1 and ATP5ME) or (NSF and ATP5PB and ATP5PD and ATP5PF and ATP5ME and ATP5MG and ATP5MF and ATP5MC3) or (ATP5MG and NSF and ATP5PD and ATP5PB and ATP5MF and ATP5PF and ATP5ME and ATP5MC3) or (ATP5MC2 and NSF and ATP5PF and ATP5PD and ATP5ME and ATP5PB and ATP5MG and ATP5MF) or (NSF and ATP5PB and ATP5PD and ATP5ME and ATP5MC3 and ATP5MG and ATP5PF and ATP5MF) or (ATP5MG and ATP5MC2 and NSF and ATP5PD and ATP5PB and ATP5MF and ATP5PF and ATP5ME) or (ATP5MG and ATP5MC2 and NSF and ATP5PD and ATP5MF and ATP5PB and ATP5PF and ATP5ME) or (ATP5MG and NSF and ATP5PD and ATP5PF and ATP5MF and ATP5MC1 and ATP5ME and ATP5PB) or (ATP5MG and NSF and ATP5MC1 and ATP5PD and ATP5MF and ATP5PF and ATP5ME and ATP5PB) or (ATP5MG and NSF and ATP5MC1 and ATP5MF and ATP5PB and ATP5PD and ATP5PF and ATP5ME) or (NSF and ATP5PB and ATP5PD and ATP5ME and ATP5MG and ATP5PF and ATP5MC3 and ATP5MF) or (ATP5MG and NSF and ATP5MC1 and ATP5PD and ATP5MF and ATP5PB and ATP5PF and ATP5ME) or (NSF and ATP5PD and ATP5ME and ATP5PB and ATP5MG and ATP5MC2 and ATP5PF and ATP5MF) or (ATP5MC3 and ATP5MG and NSF and ATP5PD and ATP5PF and ATP5PB and ATP5MF and ATP5ME) or (ATP5MG and NSF and ATP5MC1 and ATP5PB and ATP5MF and ATP5PD and ATP5PF and ATP5ME) or (NSF and ATP5PB and ATP5PD and ATP5PF and ATP5ME and ATP5MC3 and ATP5MG and ATP5MF) or (NSF and ATP5PF and ATP5PB and ATP5PD and ATP5MC1 and ATP5ME and ATP5MG and ATP5MF) or (ATP5MG and NSF and ATP5PD and ATP5MF and ATP5PB and ATP5PF and ATP5MC2 and ATP5ME) or (ATP5MG and NSF and ATP5PD and ATP5PF and ATP5MF and ATP5PB and ATP5MC3 and ATP5ME) or (ATP5MG and NSF and ATP5PD and ATP5MF and ATP5PB and ATP5PF and ATP5MC3 and ATP5ME) or (NSF and ATP5PD and ATP5PF and ATP5ME and ATP5PB and ATP5MG and ATP5MF and ATP5MC3) or (NSF and ATP5MF and ATP5PD and ATP5ME and ATP5PB and ATP5MG and ATP5MC2 and ATP5PF) or (NSF and ATP5MF and ATP5PF and ATP5PB and ATP5PD and ATP5ME and ATP5MG and ATP5MC3) or (NSF and ATP5PB and ATP5PD and ATP5ME and ATP5MG and ATP5MC2 and ATP5PF and ATP5MF) or (ATP5MC2 and NSF and ATP5MF and ATP5PB and ATP5PD and ATP5ME and ATP5MG and ATP5PF) or (ATP5MC3 and NSF and ATP5PB and ATP5PF and ATP5PD and ATP5ME and ATP5MG and ATP5MF) or (NSF and ATP5PB and ATP5PD and ATP5MC1 and ATP5ME and ATP5MG and ATP5MF and ATP5PF) or (ATP5MG and NSF and ATP5PD and ATP5PB and ATP5PF and ATP5MF and ATP5MC1 and ATP5ME) or (NSF and ATP5PB and ATP5PD and ATP5ME and ATP5MG and ATP5MC2 and ATP5MF and ATP5PF) or (NSF and ATP5MF and ATP5PB and ATP5PD and ATP5MC1 and ATP5ME and ATP5MG and ATP5PF) or (ATP5MG and NSF and ATP5PD and ATP5MF and ATP5PF and ATP5MC3 and ATP5ME and ATP5PB) or (NSF and ATP5PD and ATP5ME and ATP5PB and ATP5MG and ATP5MC2 and ATP5MF and ATP5PF) or (ATP5MG and NSF and ATP5PD and ATP5PB and ATP5PF and ATP5MF and ATP5MC1 and ATP5ME) or (ATP5MG and NSF and ATP5MC1 and ATP5MF and ATP5PB and ATP5PD and ATP5PF and ATP5ME) or (NSF and ATP5MF and ATP5PB and ATP5PD and ATP5ME and ATP5MG and ATP5PF and ATP5MC3) or (NSF and ATP5PB and ATP5PD and ATP5MC1 and ATP5ME and ATP5MG and ATP5MF and ATP5PF) or (ATP5MG and NSF and ATP5MC1 and ATP5MF and ATP5PF and ATP5PD and ATP5ME and ATP5PB) or (ATP5MG and NSF and ATP5PD and ATP5PB and ATP5MC2 and ATP5MF and ATP5PF and ATP5ME) or (NSF and ATP5PB and ATP5PD and ATP5PF and ATP5ME and ATP5MG and ATP5MF and ATP5MC3) or (ATP5MC2 and NSF and ATP5PF and ATP5PD and ATP5ME and ATP5PB and ATP5MG and ATP5MF) or (ATP5MG and NSF and ATP5MC1 and ATP5MF and ATP5PB and ATP5PD and ATP5PF and ATP5ME) or (NSF and ATP5PB and ATP5PD and ATP5ME and ATP5MC3 and ATP5MG and ATP5MF and ATP5PF) or (NSF and ATP5PB and ATP5PD and ATP5MC1 and ATP5ME and ATP5MG and ATP5PF and ATP5MF) or (ATP5MG and NSF and ATP5PD and ATP5MF and ATP5PF and ATP5ME and ATP5MC3 and ATP5PB) or (ATP5MG and NSF and ATP5PD and ATP5MC2 and ATP5MF and ATP5PF and ATP5ME and ATP5PB) or (ATP5MG and NSF and ATP5MC1 and ATP5PD and ATP5MF and ATP5PF and ATP5ME and ATP5PB) or (NSF and ATP5PB and ATP5PD and ATP5ME and ATP5MG and ATP5MC2 and ATP5MF and ATP5PF) or (NSF and ATP5MF and ATP5PF and ATP5PD and ATP5ME and ATP5MC3 and ATP5PB and ATP5MG) or (ATP5MC3 and NSF and ATP5PF and ATP5PB and ATP5PD and ATP5ME and ATP5MG and ATP5MF) or (NSF and ATP5PB and ATP5PD and ATP5ME and ATP5MG and ATP5PF and ATP5MC3 and ATP5MF) or (ATP5MC3 and NSF and ATP5PD and ATP5ME and ATP5PB and ATP5MG and ATP5PF and ATP5MF) or (ATP5MG and NSF and ATP5MC1 and ATP5PD and ATP5MF and ATP5PB and ATP5PF and ATP5ME) or (ATP5MG and ATP5MC2 and NSF and ATP5PD and ATP5PB and ATP5MF and ATP5PF and ATP5ME) or (ATP5MG and ATP5MC2 and NSF and ATP5PD and ATP5MF and ATP5PF and ATP5ME and ATP5PB) or (ATP5MC2 and NSF and ATP5PB and ATP5PD and ATP5ME and ATP5MG and ATP5PF and ATP5MF) or (NSF and ATP5MF and ATP5PF and ATP5PD and ATP5MC1 and ATP5ME and ATP5PB and ATP5MG) or (ATP5MG and NSF and ATP5PD and ATP5MF and ATP5PF and ATP5MC3 and ATP5ME and ATP5PB) or (ATP5MG and ATP5MC2 and NSF and ATP5PD and ATP5MF and ATP5PB and ATP5PF and ATP5ME) or (ATP5MG and ATP5MC2 and NSF and ATP5PD and ATP5PB and ATP5PF and ATP5MF and ATP5ME) or (ATP5MC3 and ATP5MG and NSF and ATP5PD and ATP5PB and ATP5MF and ATP5PF and ATP5ME) or (ATP5MC3 and NSF and ATP5MF and ATP5PB and ATP5PD and ATP5ME and ATP5MG and ATP5PF) or (NSF and ATP5PB and ATP5PD and ATP5ME and ATP5MC3 and ATP5MG and ATP5PF and ATP5MF) or (NSF and ATP5PF and ATP5PD and ATP5ME and ATP5PB and ATP5MG and ATP5MC3 and ATP5MF) or (ATP5MC2 and NSF and ATP5PD and ATP5PF and ATP5ME and ATP5PB and ATP5MG and ATP5MF) or (ATP5MG and NSF and ATP5PD and ATP5MF and ATP5PB and ATP5PF and ATP5MC3 and ATP5ME) or (NSF and ATP5MF and ATP5PB and ATP5PF and ATP5PD and ATP5ME and ATP5MG and ATP5MC3) or (NSF and ATP5PD and ATP5ME and ATP5PB and ATP5MG and ATP5PF and ATP5MC3 and ATP5MF) or (ATP5MG and NSF and ATP5PD and ATP5MF and ATP5PB and ATP5MC1 and ATP5PF and ATP5ME) or (ATP5MC2 and NSF and ATP5MF and ATP5PB and ATP5PD and ATP5ME and ATP5MG and ATP5PF) or (ATP5MG and NSF and ATP5PD and ATP5PB and ATP5MF and ATP5PF and ATP5ME and ATP5MC3) or (NSF and ATP5MF and ATP5PB and ATP5PD and ATP5ME and ATP5MG and ATP5MC2 and ATP5PF) or (NSF and ATP5PB and ATP5PD and ATP5ME and ATP5MG and ATP5MC3 and ATP5MF and ATP5PF) or (ATP5MG and NSF and ATP5PD and ATP5MF and ATP5MC2 and ATP5PB and ATP5PF and ATP5ME) or (ATP5MG and NSF and ATP5PD and ATP5PF and ATP5MF and ATP5MC1 and ATP5ME and ATP5PB) or (ATP5MG and NSF and ATP5MC1 and ATP5PD and ATP5PF and ATP5MF and ATP5PB and ATP5ME) or (NSF and ATP5MF and ATP5PD and ATP5PF and ATP5ME and ATP5MC3 and ATP5PB and ATP5MG) or (ATP5MG and NSF and ATP5MC1 and ATP5PD and ATP5MF and ATP5PB and ATP5PF and ATP5ME) or (ATP5MG and NSF and ATP5PD and ATP5MF and ATP5PB and ATP5PF and ATP5ME and ATP5MC3) or (NSF and ATP5PD and ATP5PF and ATP5ME and ATP5PB and ATP5MG and ATP5MC2 and ATP5MF) or (ATP5MC2 and NSF and ATP5MF and ATP5PD and ATP5ME and ATP5PB and ATP5MG and ATP5PF) or (ATP5MG and NSF and ATP5MC1 and ATP5MF and ATP5PB and ATP5PD and ATP5PF and ATP5ME) or (ATP5MC3 and NSF and ATP5PB and ATP5PD and ATP5ME and ATP5MG and ATP5PF and ATP5MF) or (ATP5MG and NSF and ATP5PD and ATP5PB and ATP5MF and ATP5PF and ATP5ME and ATP5MC3) or (ATP5MG and NSF and ATP5PD and ATP5MF and ATP5MC1 and ATP5PF and ATP5ME and ATP5PB) or (ATP5MG and ATP5MC2 and NSF and ATP5PD and ATP5MF and ATP5PB and ATP5PF and ATP5ME) or (ATP5MG and NSF and ATP5PD and ATP5MF and ATP5PF and ATP5ME and ATP5MC3 and ATP5PB) or (ATP5MC2 and NSF and ATP5PB and ATP5PD and ATP5ME and ATP5MG and ATP5MF and ATP5PF) or (ATP5MC3 and NSF and ATP5PB and ATP5PD and ATP5ME and ATP5MG and ATP5MF and ATP5PF) or (ATP5MC3 and NSF and ATP5MF and ATP5PD and ATP5ME and ATP5PB and ATP5MG and ATP5PF) or (ATP5MG and NSF and ATP5MC1 and ATP5PF and ATP5MF and ATP5PB and ATP5PD and ATP5ME) or (ATP5MG and NSF and ATP5MC1 and ATP5MF and ATP5PD and ATP5PF and ATP5ME and ATP5PB) or (NSF and ATP5MF and ATP5PF and ATP5PB and ATP5PD and ATP5ME and ATP5MC3 and ATP5MG) or (ATP5MG and NSF and ATP5MC1 and ATP5PD and ATP5PB and ATP5PF and ATP5MF and ATP5ME) or (NSF and ATP5PF and ATP5PB and ATP5PD and ATP5ME and ATP5MC3 and ATP5MG and ATP5MF) or (ATP5MG and NSF and ATP5PD and ATP5MC2 and ATP5PB and ATP5PF and ATP5MF and ATP5ME) or (ATP5MG and NSF and ATP5PD and ATP5MF and ATP5PB and ATP5PF and ATP5ME and ATP5MC3) or (ATP5MC3 and NSF and ATP5MF and ATP5PB and ATP5PD and ATP5PF and ATP5ME and ATP5MG) or (NSF and ATP5MF and ATP5PB and ATP5PF and ATP5PD and ATP5ME and ATP5MC3 and ATP5MG) or (ATP5MG and NSF and ATP5PD and ATP5MF and ATP5PB and ATP5PF and ATP5MC3 and ATP5ME) or (ATP5MC3 and ATP5MG and NSF and ATP5PD and ATP5PF and ATP5MF and ATP5ME and ATP5PB) or (ATP5MG and NSF and ATP5PD and ATP5PB and ATP5PF and ATP5MF and ATP5MC1 and ATP5ME) or (NSF and ATP5MF and ATP5PB and ATP5PD and ATP5ME and ATP5MG and ATP5PF and ATP5MC3) or (ATP5MG and NSF and ATP5MC1 and ATP5PD and ATP5PB and ATP5PF and ATP5MF and ATP5ME) or (NSF and ATP5PB and ATP5PD and ATP5PF and ATP5ME and ATP5MG and ATP5MC2 and ATP5MF) or (NSF and ATP5PD and ATP5PF and ATP5MC1 and ATP5ME and ATP5PB and ATP5MG and ATP5MF) or (NSF and ATP5PD and ATP5ME and ATP5PB and ATP5MG and ATP5MC2 and ATP5MF and ATP5PF) or (ATP5MC2 and NSF and ATP5PB and ATP5PD and ATP5ME and ATP5MG and ATP5MF and ATP5PF) or (ATP5MC3 and ATP5MG and NSF and ATP5PD and ATP5MF and ATP5PF and ATP5ME and ATP5PB) or (ATP5MG and NSF and ATP5MC1 and ATP5PB and ATP5PF and ATP5MF and ATP5PD and ATP5ME) or (ATP5MG and NSF and ATP5MC1 and ATP5PD and ATP5MF and ATP5PB and ATP5PF and ATP5ME) or (ATP5MG and NSF and ATP5PD and ATP5PB and ATP5PF and ATP5MF and ATP5MC3 and ATP5ME) or (NSF and ATP5PB and ATP5PD and ATP5ME and ATP5MG and ATP5MC2 and ATP5PF and ATP5MF) or (ATP5MG and NSF and ATP5PD and ATP5MF and ATP5MC2 and ATP5PF and ATP5ME and ATP5PB) or (NSF and ATP5MF and ATP5PB and ATP5PD and ATP5ME and ATP5MC3 and ATP5MG and ATP5PF) or (NSF and ATP5MF and ATP5PD and ATP5ME and ATP5MC3 and ATP5PB and ATP5MG and ATP5PF) or (NSF and ATP5MF and ATP5PF and ATP5PD and ATP5ME and ATP5PB and ATP5MG and ATP5MC3) or (ATP5MG and NSF and ATP5PD and ATP5PB and ATP5PF and ATP5MF and ATP5MC2 and ATP5ME) or (ATP5MC3 and NSF and ATP5PD and ATP5ME and ATP5PB and ATP5MG and ATP5MF and ATP5PF) or (ATP5MG and ATP5MC2 and NSF and ATP5PD and ATP5MF and ATP5PB and ATP5PF and ATP5ME) or (NSF and ATP5PB and ATP5PD and ATP5ME and ATP5MC3 and ATP5MG and ATP5MF and ATP5PF) or (ATP5MG and NSF and ATP5PD and ATP5MF and ATP5MC2 and ATP5PB and ATP5PF and ATP5ME) or (ATP5MC3 and ATP5MG and NSF and ATP5PD and ATP5PB and ATP5PF and ATP5MF and ATP5ME) or (ATP5MC3 and ATP5MG and NSF and ATP5PD and ATP5PF and ATP5MF and ATP5ME and ATP5PB) or (ATP5MG and NSF and ATP5PD and ATP5PB and ATP5MF and ATP5PF and ATP5MC1 and ATP5ME) or (NSF and ATP5PB and ATP5PD and ATP5PF and ATP5MC1 and ATP5ME and ATP5MG and ATP5MF) or (ATP5MC2 and NSF and ATP5PD and ATP5ME and ATP5PB and ATP5MG and ATP5MF and ATP5PF) or (ATP5MC2 and NSF and ATP5MF and ATP5PB and ATP5PD and ATP5ME and ATP5MG and ATP5PF) or (ATP5MG and NSF and ATP5PD and ATP5PB and ATP5MF and ATP5MC1 and ATP5PF and ATP5ME) or (ATP5MG and NSF and ATP5MC1 and ATP5MF and ATP5PB and ATP5PF and ATP5PD and ATP5ME) or (ATP5MC3 and ATP5MG and NSF and ATP5PD and ATP5PF and ATP5MF and ATP5PB and ATP5ME) or (NSF and ATP5PB and ATP5PD and ATP5ME and ATP5MG and ATP5MC2 and ATP5MF and ATP5PF)or (ATP5MC3 and ATP5MG and NSF and ATP5PD and ATP5PB and ATP5PF and ATP5MF and ATP5ME) or (ATP5MG and NSF and ATP5PD and ATP5MF and ATP5PF and ATP5ME and ATP5MC3 and ATP5PB) or (NSF and ATP5PB and ATP5PF and ATP5PD and ATP5MC1 and ATP5ME and ATP5MG and ATP5MF) or (ATP5MG and NSF and ATP5MC1 and ATP5PD and ATP5MF and ATP5PF and ATP5ME and ATP5PB) or (ATP5MG and NSF and ATP5PD and ATP5MF and ATP5PB and ATP5PF and ATP5MC1 and ATP5ME) or (NSF and ATP5MF and ATP5PB and ATP5PD and ATP5MC1 and ATP5ME and ATP5MG and ATP5PF) or (ATP5MG and ATP5MC2 and NSF and ATP5PD and ATP5PB and ATP5MF and ATP5PF and ATP5ME)) and (ATP5PO and ATP5MGL and DMAC2L)

7. NADH2 u10mi
   5 H+ [mitochondrion] + NADH [mitochondrion] + Ubiquinone-10 [mitochondrion] => NAD+ [mitochondrion] + Ubiquinol-10 [mitochondrion] + 4 H+ [mitochondrial intermembrane space]
   Genes: (NDUFB9 and NDUFS2 and NDUFS1 and NDUFA6 and NDUFA12 and NDUFB3 and NDUFB4 and NDUFS6 and NDUFC2 and NDUFA3 and NDUFA1 and NDUFS7 and NDUFS8 and NDUFB6 and NDUFC1 and NDUFA10 and NDUFS5 and NDUFB10 and MT-ND3 and TUSC3 and NDUFS3 and MT-ND6 and MT-ND4L and NDUFB1 and NDUFA7 and NDUFV1 and NDUFA5 and MT-ND4 and COXFA4 and NDUFA13 and NDUFB8 and NDUFA9 and NDUFA11 and NDUFB5 and NDUFS4 and NDUFB7 and MT-ND2 and NDUFA2 and NDUFA8 and NDUFB2 and MT-ND1 and NDUFV3 and NDUFAB1 and NDUFV2 and MT-ND5) or (NDUFB9 and NDUFS2 and NDUFS1 and NDUFA12 and NDUFA6 and NDUFB3 and NDUFB4 and NDUFS6 and NDUFA3 and NDUFC2 and NDUFA1 and NDUFS7 and NDUFS8 and TUSC3 and NDUFC1 and NDUFV3 and NDUFA10 and NDUFS5 and NDUFB10 and MT-ND3 and NDUFS3 and MT-ND6 and NDUFB6 and MT-ND4L and NDUFB1 and NDUFA7 and NDUFA5 and NDUFV1 and MT-ND4 and COXFA4 and NDUFA13 and NDUFB8 and NDUFA9 and NDUFA11 and NDUFB5 and NDUFS4 and MT-ND2 and NDUFB7 and NDUFA2 and NDUFA8 and NDUFB2 and NDUFAB1 and MT-ND1 and MT-ND5 and NDUFV2) or (NDUFB9 and NDUFS2 and NDUFS1 and NDUFA12 and NDUFA6 and NDUFB3 and NDUFB4 and NDUFS6 and NDUFC2 and NDUFA3 and NDUFS7 and NDUFA1 and NDUFS8 and TUSC3 and NDUFB6 and NDUFC1 and NDUFA10 and NDUFS5 and NDUFB10 and MT-ND3 and NDUFS3 and MT-ND6 and MT-ND4L and NDUFB1 and NDUFA7 and NDUFA5 and NDUFV1 and MT-ND4 and COXFA4 and NDUFA13 and NDUFB8 and NDUFA9 and NDUFB5 and NDUFA11 and NDUFS4 and MT-ND2 and NDUFB7 and NDUFA2 and NDUFA8 and NDUFB2 and NDUFV3 and NDUFAB1 and MT-ND1 and MT-ND5 and NDUFV2) or (NDUFB9 and NDUFS2 and NDUFS1 and NDUFA6 and NDUFA12 and NDUFB3 and NDUFB4 and NDUFS6 and NDUFC2 and NDUFA3 and NDUFS7 and NDUFA1 and NDUFS8 and NDUFC1 and NDUFA10 and NDUFS5 and MT-ND3 and NDUFB10 and NDUFS3 and TUSC3 and MT-ND6 and NDUFB6 and MT-ND4L and NDUFB1 and NDUFA7 and NDUFV1 and NDUFA5 and MT-ND4 and COXFA4 and NDUFA13 and NDUFB8 and NDUFA9 and NDUFB5 and NDUFA11 and NDUFS4 and NDUFB7 and MT-ND2 and NDUFA2 and NDUFA8 and NDUFB2 and NDUFAB1 and MT-ND1 and NDUFV3 and NDUFV2 and MT-ND5) or (NDUFB9 and NDUFS2 and NDUFS1 and NDUFA12 and NDUFA6 and NDUFB3 and NDUFB4 and NDUFS6 and NDUFA3 and NDUFC2 and NDUFA1 and NDUFS7 and NDUFS8 and NDUFC1 and NDUFV3 and NDUFA10 and NDUFS5 and NDUFB10 and MT-ND3 and NDUFS3 and TUSC3 and MT-ND6 and MT-ND4L and NDUFB6 and NDUFB1 and NDUFA7 and NDUFV1 and NDUFA5 and MT-ND4 and COXFA4 and NDUFA13 and NDUFB8 and NDUFA9 and NDUFA11 and NDUFB5 and NDUFS4 and NDUFB7 and MT-ND2 and NDUFA2 and NDUFA8 and NDUFB2 and NDUFAB1 and MT-ND1 and MT-ND5 and NDUFV2) or (NDUFB9 and NDUFS2 and NDUFS1 and NDUFA12 and NDUFA6 and NDUFB3 and NDUFB4 and NDUFS6 and NDUFA3 and NDUFC2 and NDUFS7 and NDUFA1 and NDUFS8 and NDUFB6 and NDUFC1 and NDUFV3 and NDUFA10 and NDUFS5 and MT-ND3 and NDUFB10 and NDUFS3 and TUSC3 and MT-ND6 and MT-ND4L and NDUFB1 and NDUFA7 and NDUFV1 and NDUFA5 and MT-ND4 and COXFA4 and NDUFA13 and NDUFB8 and NDUFA9 and NDUFA11 and NDUFB5 and NDUFS4 and NDUFB7 and MT-ND2 and NDUFA2 and NDUFA8 and NDUFB2 and MT-ND1 and NDUFAB1 and NDUFV2 and MT-ND5) or (NDUFB9 and NDUFS2 and NDUFS1 and NDUFA6 and NDUFA12 and NDUFB3 and NDUFB4 and NDUFS6 and NDUFC2 and NDUFA3 and NDUFA1 and NDUFS7 and NDUFS8 and TUSC3 and NDUFC1 and NDUFA10 and NDUFS5 and MT-ND3 and NDUFB10 and NDUFS3 and MT-ND6 and NDUFB6 and MT-ND4L and NDUFB1 and NDUFA7 and NDUFV1 and NDUFA5 and MT-ND4 and COXFA4 and NDUFA13 and NDUFB8 and NDUFA9 and NDUFB5 and NDUFA11 and NDUFS4 and NDUFB7 and MT-ND2 and NDUFA2 and NDUFA8 and NDUFB2 and MT-ND1 and NDUFV3 and NDUFAB1 and MT-ND5 and NDUFV2) or (NDUFB9 and NDUFS2 and NDUFS1 and NDUFA6 and NDUFA12 and NDUFB3 and NDUFB4 and NDUFS6 and NDUFC2 and NDUFA3 and NDUFS7 and NDUFA1 and NDUFS8 and TUSC3 and NDUFB6 and NDUFC1 and NDUFV3 and NDUFA10 and NDUFS5 and MT-ND3 and NDUFB10 and NDUFS3 and MT-ND6 and MT-ND4L and NDUFB1 and NDUFA7 and NDUFA5 and NDUFV1 and MT-ND4 and COXFA4 and NDUFA13 and NDUFB8 and NDUFA9 and NDUFB5 and NDUFA11 and NDUFS4 and NDUFB7 and MT-ND2 and NDUFA2 and NDUFA8 and NDUFB2 and NDUFAB1 and MT-ND1 and MT-ND5 and NDUFV2 and NDUFB11)

8. CYOR u10mi
   2 H+ [mitochondrion] + 2 Ferricytochrome C [mitochondrion] + Ubiquinol-10 [mitochondrion] => Ubiquinone-10 [mitochondrion] + 2 Ferrocytochrome C [mitochondrion] + 4 H+ [mitochondrial intermembrane space]
   Genes: (UQCRC1 and UQCRH and MT-CYB and UQCR10 and UQCR11 and UQCRC2 and UQCRFS1 and CYC1 and UQCRQ and UQCRB) or (UQCRC1 and UQCRH and MT-CYB and UQCR10 and UQCR11 and UQCRC2 and CYC1 and UQCRFS1 and UQCRQ and UQCRB)

9. CYOOm3i
   Oxygen [mitochondrion] + 7.92 H+ [mitochondrion] + 4 Ferrocytochrome C [mitochondrion] => 1.96 H2O [mitochondrion] + 4 Ferricytochrome C [mitochondrion] + 0.02 Superoxide [mitochondrion] + 4 H+ [mitochondrial intermembrane space]
   Genes: COX8A and COX7A2 and COX5B and COX4I1 and COX8C and COX7A2L and COX7C and MT-CO1 and COX7B and COX6A2 and COX6C and MT-CO2 and COX5A and COX6B2 and MT-CO3 and COX7B2 and COX7A1 and COX6B1 and COX4I2 and COX6A1

10. CYOOm2i
   Oxygen [mitochondrion] + 8 H+ [mitochondrion] + 4 Ferrocytochrome C [mitochondrion] => 2 H2O [mitochondrion] + 4 Ferricytochrome C [mitochondrion] + 4 H+ [mitochondrial intermembrane space]
   Genes: (UQCRC1 and UQCRH and MT-CYB and UQCR11 and UQCR10 and UQCRC2 and CYC1 and UQCRFS1 and UQCRQ and UQCRB and COX6A1 and COX7A2 and COX6B1 and COX7C and COX4I1 and COX7B and COX5B and COX6A2 and COX6C and COX7B2 and COX8A and COX5A and COX8C) or (UQCRC1 and UQCRH and UQCR10 and UQCR11 and MT-CYB and UQCRC2 and UQCRFS1 and CYC1 and UQCRQ and UQCRB and COX6A1 and COX7A2 and COX6B1 and COX7C and COX4I1 and COX7B and COX5B and COX6A2 and COX6C and COX7B2 and COX8A and COX5A and COX8C)

Subsystem: Oxidative phosphorylation